dehydroscoulerine biosynthesis (MetaCyc pathway; reactions matched in BKMS-react)

1. (S)-reticuline + O2 = (S)-scoulerine + H2O2
   enzyme: reticuline oxidase (EC 1.21.3.3)
   note: natural substrates
   ids: KEGG R03831; MetaCyc RETICULINE-OXIDASE-RXN; BRENDA BR36965
2. (S)-scoulerine + dioxygen + H+ = dehydroscoulerine + hydrogen peroxide
   enzyme:  (EC 1.21.3)
   note: natural substrates
   ids: MetaCyc RXN-10888
Gene names in square brackets are Swiss-Prot proteins with that EC number.